Equol
Danio rerio, Comparative Toxicogenomics Database, MeSH D060754

Equol results in increased expression of mRNA:
- cyp19a1b, esr1, lhb, vtg1 (PMID 27492224)

Effects on cell and tissue processes:
- Equol results in increased chemosensory behavior (PMID 29499247)
- Equol results in decreased embryonic morphogenesis, in Embryo, Nonmammalian (PMID 27492224)
- Equol results in increased positive regulation of locomotion involved in locomotory behavior (PMID 29499247)
